MNXR166774: geraniol 8-hydroxylase

Reaction: reduced [NADPH--hemoprotein reductase] (MNXM1090405) + O2 (MNXM735438) + (2E)-geraniol (MNXM740315) = oxidized [NADPH--hemoprotein reductase] (MNXM1090406) + (6E)-8-hydroxygeraniol (MNXM1107746) + H2O (WATER)
Not balanced or not checked.
Compounds:
- reduced [NADPH--hemoprotein reductase] (MNXM1090405; rheaG:11964)
- O2 (MNXM735438; chebi:15379), O2, charge 0, SMILES O=O
- (2E)-geraniol (MNXM740315; chebi:17447), C10H18O, charge 0, SMILES CC(C)=CCC/C(C)=C/CO
- oxidized [NADPH--hemoprotein reductase] (MNXM1090406; rheaG:11965)
- (6E)-8-hydroxygeraniol (MNXM1107746; chebi:64235), C10H18O2, charge 0, SMILES C/C(=C\CC/C(C)=C/CO)CO
- H2O (WATER; mnx:WATER), H2O, charge 0, SMILES [H]O[H]
EC numbers: 1.14.14.83 (geraniol 8-hydroxylase)

The same reaction in each source database:
- Rhea 32495: (2E)-geraniol + reduced [NADPH--hemoprotein reductase] + O2 = (6E)-8-hydroxygeraniol + oxidized [NADPH--hemoprotein reductase] + H2O + H(+)
